Sufentanil Action Pathway
Source: PathBank, through Pathway Commons. Organism: Homo sapiens.
Genes (36): ABCC8, ALG10B, ATP1A1, ATP1A2, ATP1A3, ATP1A4, ATP1B1, ATP1B2, ATP1B3, CACNA1A, CACNA1C, CACNA1G, CACNA1H, CACNA2D2, CACNB1, CHRNA4, CHRNB2, FXYD2, GRIN1, GRIN2A, GRIN3A, KCND2, KCNE2, KCNH2, KCNIP2, KCNQ2, KCNQ3, KCNQ4, KCNQ5, ORAI1, SCN10A, SCN1B, SCN5A, SNTA1, SNTB1, SNTB2
Small molecules (3): calcium(2+); potassium(1+); sodium(1+)
Pathway Commons derived these pairs by rule from the database's reactions. Any PMIDs belong to those reactions, and may not test the pair.

Network:
- Each of ABCC8, KCND2, KCNE2, KCNH2, KCNIP2 catalyses a step that precedes the step catalysed by ATP1A1, ATP1A2, ATP1A3, ATP1A4, ATP1B1, ATP1B2, ATP1B3, FXYD2 [PMID 2430951, 2477373, 2559024, 2838329, 8798450, 8918259 and 64 more].
- ALG10B catalyses a step that precedes the step catalysed by ATP1A1, ATP1A2, ATP1A3, ATP1A4, ATP1B1, ATP1B2, ATP1B3, FXYD2.
- Each of ATP1A1, ATP1A2, ATP1A3, ATP1A4, ATP1B1, ATP1B2, ATP1B3, FXYD2 catalyses a step that precedes the step catalysed by CHRNA4, CHRNB2, SCN10A, SCN1B, SCN5A [PMID 1309946, 1325650, 2430951, 2477373, 2559024, 2838329 and 51 more]; SNTA1, SNTB1, SNTB2.
- Each of CHRNA4, CHRNB2 catalyses a step that precedes the step catalysed by ATP1A1, ATP1A2, ATP1A3, ATP1A4, ATP1B1, ATP1B2, ATP1B3, FXYD2 [PMID 1309946, 1325650, 2430951, 2477373, 2559024, 2838329 and 51 more].
- Each of ABCC8, KCND2, KCNE2, KCNH2, KCNIP2 controls transport of the chemical potassium(1+) [PMID 9023774, 9230439, 9452476, 9831708, 10025409, 10219239 and 51 more].
- ALG10B controls transport of the chemical potassium(1+).
- Each of CACNA1A, CACNB1, GRIN1, GRIN2A, ORAI1 controls transport of the chemical calcium(2+) [PMID 1309948, 2457808, 2844759, 5961668, 6218823, 8107964 and 49 more].
- Each of CACNA1C, CACNA2D2 controls transport of the chemical calcium(2+) [PMID 1309948, 2457808, 2844759, 5961668, 6218823, 7641683 and 63 more].
- Each of CACNA1G, CACNA1H, GRIN3A, KCNQ2, KCNQ3, KCNQ4, KCNQ5 controls transport of the chemical calcium(2+).
- Each of CHRNA4, CHRNB2 controls transport of the chemical sodium(1+) [PMID 1309946, 1325650, 7720699, 8626462, 8987816, 9037075 and 38 more]; potassium(1+); calcium(2+) [PMID 1309948, 2457808, 2844759, 5961668, 6218823, 8107964 and 49 more].
- Each of SCN10A, SCN1B, SCN5A controls transport of the chemical sodium(1+) [PMID 1309946, 1325650, 7720699, 8626462, 8987816, 9037075 and 38 more].
- Each of SNTA1, SNTB1, SNTB2 controls transport of the chemical sodium(1+).
- Found in complexes with one another: ATP1A1, ATP1A2, ATP1A3, ATP1A4, ATP1B1, ATP1B2, ATP1B3, FXYD2 [PMID 14681455, 18075585, 19542013, 21228272, 25772291, 35803952 and 1 more].
- Found in complexes with one another: CACNA1A, CACNA2D2, CACNB1.
- Found in complexes with one another: GRIN1, GRIN2A, GRIN3A [PMID 14681455, 18184566, 19793963, 22246434, 24386575, 25556790 and 1 more].
- Found in complexes with one another: CHRNA4, CHRNB2 [PMID 12202488].
- Found in complexes with one another: KCND2, KCNIP2 [PMID 11747815, 14681455].
- Found in complexes with one another: SCN10A, SCN1B.